Vitamin E synthesis pathway
Dissecting tocopherols content in maize (Zea mays L.), using two segregating populations and high-density single nucleotide polymorphism markers. Xu Shutu, et al. BMC Plant Biol. 2012;12:201-201. PMC3502391, F1

Vitamin E synthesis pathway. The three tocopherol compounds measured in this study are in red. Key enzymes in the pathway are labeled in bold type and the blue bold type indicates enzymes used for co-localization analysis. HPPD: 4-hydoxyphenyl-pyruvate dioxygenase; DXS: 1-deoxy-D-xylulose-5-phophate synthase; DXR: 1-deoxy-D-xylulose-5-phosphate reductase; GGPS: geranylgeranyl diphosphate synthase; VTE1: tocopherol cyclase; VTE2: HPT, homogentisic acid phytyltransferase; VTE3: 2-methyl-6-phytyl-1, 4-benzoquinol methyltransferase; VTE4: tocopherol methyltransferase; VTE5: phytol kinase; HGGT: homogentisate geranylgeranyl transferase; PSY: phytoene synthase.

Candidate Homo sapiens genes, from OCR of the figure and alias matching: GCGR
